Curated chemical-gene interactions, Comparative Toxicogenomics Database (part 7 of 14)
Organism: Mus musculus

- [the compound co-treated with PPARA] results in decreased expression of FGFR4 mRNA (PMID 20813756)
- [the compound binds to and results in increased activity of PPARA protein] which results in decreased expression of FGG mRNA (PMID 19710929)
- [the compound co-treated with PPARA] results in decreased expression of FGG mRNA (PMID 20813756)
- [the compound binds to and results in increased activity of PPARA protein] which results in decreased expression of FHIP1A mRNA (PMID 19710929)
- [the compound binds to and results in increased activity of PPARA protein] which results in decreased expression of FHL5 mRNA (PMID 19710929)
- [the compound binds to and results in increased activity of PPARA protein] which results in decreased expression of FICD mRNA (PMID 19710929)
- [the compound binds to and results in increased activity of PPARA protein] which results in decreased expression of FIGNL1 mRNA (PMID 19710929)
- [the compound co-treated with PPARA] results in increased expression of FIGNL1 mRNA (PMID 20813756)
- [the compound binds to and results in increased activity of PPARA protein] which results in increased expression of FITM2 mRNA (PMID 19710929)
- [the compound binds to and results in increased activity of PPARA protein] which results in decreased expression of FJX1 mRNA (PMID 19710929)
- PPARA protein affects the reaction [the compound results in increased expression of FKBP10 mRNA] (PMID 21318169)
- [the compound co-treated with PPARA] results in decreased expression of FKBP11 mRNA (PMID 20813756)
- PPARA protein affects the reaction [the compound results in decreased expression of FKBP11 mRNA] (PMID 21318169)
- PPARA protein affects the reaction [the compound results in decreased expression of FKBP15 mRNA] (PMID 21318169)
- PPARA protein affects the reaction [the compound results in increased expression of FKBP5 mRNA] (PMID 21318169)
- [the compound binds to and results in increased activity of PPARA protein] which results in decreased expression of FLI1 mRNA (PMID 19710929)
- [the compound binds to and results in increased activity of PPARA protein] which results in decreased expression of FMO2 mRNA (PMID 19710929)
- [the compound co-treated with PPARA] results in decreased expression of FMO3 mRNA (PMID 20813756)
- [the compound binds to and results in increased activity of PPARA protein] which results in increased expression of FNBP4 mRNA (PMID 19710929)
- [the compound binds to and results in increased activity of PPARA protein] which results in decreased expression of FNDC4 mRNA (PMID 19710929)
- [the compound co-treated with PPARA] results in decreased expression of FNDC4 mRNA (PMID 20813756)
- [the compound binds to and results in increased activity of PPARA protein] which results in decreased expression of FOLR2 mRNA (PMID 19710929)
- [the compound binds to and results in increased activity of PPARA protein] which results in increased expression of FOSL1 mRNA (PMID 19710929)
- [the compound binds to and results in increased activity of PPARA protein] which results in increased expression of FOXA1 mRNA (PMID 19710929)
- [the compound binds to and results in increased activity of PPARA protein] which results in decreased expression of FOXA2 mRNA (PMID 19710929)
- PPARA protein promotes the reaction [the compound results in decreased expression of FOXA3 mRNA] (PMID 19850644)
- [the compound binds to and results in increased activity of PPARA protein] which results in decreased expression of FOXJ3 mRNA (PMID 19710929)
- PPARA protein promotes the reaction [the compound results in decreased expression of FOXM1 mRNA] (PMID 20059764)
- [the compound binds to and results in increased activity of PPARA protein] which results in increased expression of FOXN2 mRNA (PMID 19710929)
- PPARA protein promotes the reaction [the compound results in decreased expression of FOXO4 mRNA] (PMID 17950772)
- [the compound binds to and results in increased activity of PPARA protein] which results in increased expression of FOXP1 mRNA (PMID 19710929)
- [the compound binds to and results in increased activity of PPARA protein] which results in increased expression of FOXRED2 mRNA (PMID 19710929)
- [the compound binds to and results in increased activity of PPARA protein] which results in increased expression of FRMD6 mRNA (PMID 19710929)
- [the compound binds to and results in increased activity of PPARA protein] which results in decreased expression of FSD1 mRNA (PMID 19710929)
- [the compound binds to and results in increased activity of PPARA protein] which results in decreased expression of FYB1 mRNA (PMID 19710929)
- [the compound binds to and results in increased activity of PPARA protein] which results in decreased expression of FYN mRNA (PMID 19710929)
- [the compound binds to and results in increased activity of PPARA protein] which results in increased expression of G0S2 mRNA (PMID 19710929)
- PPARA protein promotes the reaction [the compound results in increased expression of G0S2 mRNA] (PMID 17950772, 20059764)
- [the compound binds to and results in increased activity of PPARA protein] which results in increased expression of G6PDX mRNA (PMID 19710929)
- [the compound binds to and results in increased activity of PPARA protein] which results in increased expression of GABRA6 mRNA (PMID 19710929)
- [the compound co-treated with PPARA] results in increased expression of GABRB2 mRNA (PMID 20813756)
- PPARA protein promotes the reaction [the compound results in decreased expression of GABRE mRNA] (PMID 17950772)
- [the compound binds to and results in increased activity of PPARA protein] which results in increased expression of GADD45B mRNA (PMID 19710929)
- [the compound co-treated with PPARA] results in increased expression of GADD45B mRNA (PMID 20813756)
- PPARA protein promotes the reaction [the compound results in decreased expression of GADD45B mRNA] (PMID 19850644)
- PPARA protein promotes the reaction [the compound results in increased expression of GADD45B mRNA] (PMID 18467677, 20059764)
- [the compound co-treated with PPARA] results in increased expression of GADD45G mRNA (PMID 20813756)
- PPARA protein promotes the reaction [the compound results in increased expression of GADD45G mRNA] (PMID 20059764)
- [the compound binds to and results in increased activity of PPARA protein] which results in decreased expression of GAL3ST1 mRNA (PMID 19710929)
- PPARA protein promotes the reaction [the compound results in increased expression of GAL3ST1 mRNA] (PMID 17950772)
- [the compound binds to and results in increased activity of PPARA protein] which results in increased expression of GALK1 mRNA (PMID 19710929)
- PPARA protein promotes the reaction [the compound results in increased expression of GALK1 mRNA] (PMID 20059764)
- PPARA protein promotes the reaction [the compound results in decreased expression of GALNT1 mRNA] (PMID 20059764)
- [the compound co-treated with PPARA] results in decreased expression of GAMT mRNA (PMID 20813756)
- PPARA protein promotes the reaction [the compound results in decreased expression of GAMT mRNA] (PMID 20059764)
- [the compound binds to and results in increased activity of PPARA protein] which results in decreased expression of GAN mRNA (PMID 19710929)
- [the compound binds to and results in increased activity of PPARA protein] which results in decreased expression of GAS2 mRNA (PMID 19710929)
- [the compound binds to and results in increased activity of PPARA protein] which results in increased expression of GAS2L3 mRNA (PMID 19710929)
- [the compound binds to and results in increased activity of PPARA protein] which results in decreased expression of GATA3 mRNA (PMID 19710929)
- PPARA protein promotes the reaction [the compound results in decreased expression of GATA4 mRNA] (PMID 20059764)
- [the compound co-treated with PPARA] results in decreased expression of GBP4 mRNA (PMID 20813756)
- [the compound co-treated with PPARA] results in decreased expression of GBP8 mRNA (PMID 20813756)
- [the compound co-treated with PPARA] results in decreased expression of GBP9 mRNA (PMID 20813756)
- [the compound co-treated with PPARA] results in decreased expression of GC mRNA (PMID 20813756)
- [the compound co-treated with PPARA] results in decreased expression of GCK mRNA (PMID 20813756)
- [the compound binds to and results in increased activity of PPARA protein] which results in decreased expression of GCKR mRNA (PMID 19710929)
- [the compound binds to and results in increased activity of PPARA protein] which results in decreased expression of GCNT1 mRNA (PMID 19710929)
- [the compound binds to and results in increased activity of PPARA protein] which results in increased expression of GDF15 mRNA (PMID 19710929)
- PPARA protein promotes the reaction [the compound results in decreased expression of GDF15 mRNA] (PMID 19850644)
- [the compound binds to and results in increased activity of PPARA protein] which results in decreased expression of GDF2 mRNA (PMID 19710929)
- [the compound binds to and results in increased activity of PPARA protein] which results in decreased expression of GFPT1 mRNA (PMID 19710929)
- [the compound binds to and results in increased activity of PPARA protein] which results in decreased expression of GGPS1 mRNA (PMID 19710929)
- NCF1 protein promotes the reaction [the compound results in decreased expression of GGT5 mRNA] (PMID 17950772)
- [the compound co-treated with PPARA] results in decreased expression of GHR mRNA (PMID 20813756)
- [the compound binds to and results in increased activity of PPARA protein] which results in increased expression of GHRH mRNA (PMID 19710929)
- [the compound co-treated with PPARA] results in increased expression of GIPC2 mRNA (PMID 20813756)
- [the compound binds to and results in increased activity of PPARA protein] which results in increased expression of GIT2 mRNA (PMID 19710929)
- PPARA protein promotes the reaction [the compound results in decreased expression of GJA1 mRNA] (PMID 20059764)
- [the compound binds to and results in increased activity of PPARA protein] which results in increased expression of GJA4 mRNA (PMID 19710929)
- NCF1 protein inhibits the reaction [the compound results in decreased expression of GJB5 mRNA] (PMID 17950772)
- [the compound binds to and results in increased activity of PPARA protein] which results in increased expression of GLCCI1 mRNA (PMID 19710929)
- [the compound binds to and results in increased activity of PPARA protein] which results in decreased expression of GLDC mRNA (PMID 19710929)
- [the compound binds to and results in increased activity of PPARA protein] which results in increased expression of GLRA3 mRNA (PMID 19710929)
- [the compound binds to and results in increased activity of PPARA protein] which results in increased expression of GLRX mRNA (PMID 19710929)
- [the compound binds to and results in increased activity of PPARA protein] which results in decreased expression of GLRX2 mRNA (PMID 19710929)
- [the compound binds to and results in increased activity of PPARA protein] which results in increased expression of GLUL mRNA (PMID 19710929)
- [the compound binds to and results in increased activity of PPARA protein] which results in increased expression of GLYAT mRNA (PMID 19710929)
- [the compound binds to and results in increased activity of PPARA protein] which results in decreased expression of GM2A mRNA (PMID 19710929)
- [the compound co-treated with PPARA] results in decreased expression of GM2A mRNA (PMID 20813756)
- PPARA protein promotes the reaction [the compound results in decreased expression of GM2A mRNA] (PMID 17950772, 20059764)
- [the compound binds to and results in increased activity of PPARA protein] which results in decreased expression of GMPPB mRNA (PMID 19710929)
- NCF1 protein promotes the reaction [the compound results in decreased expression of GNA14 mRNA] (PMID 17950772)
- PPARA protein promotes the reaction [the compound results in decreased expression of GNA14 mRNA] (PMID 20059764)
- [the compound binds to and results in increased activity of PPARA protein] which results in increased expression of GNAT1 mRNA (PMID 19710929)
- NCF1 protein inhibits the reaction [the compound results in decreased expression of GNE mRNA] (PMID 17950772)
- PPARA protein promotes the reaction [the compound results in increased expression of GNPAT mRNA] (PMID 17950772)
- [the compound binds to and results in increased activity of PPARA protein] which results in decreased expression of GNPNAT1 mRNA (PMID 19710929)
- [the compound binds to and results in increased activity of PPARA protein] which results in decreased expression of GOLGA2 mRNA (PMID 19710929)
- [the compound binds to and results in increased activity of PPARA protein] which results in decreased expression of GOLGB1 mRNA (PMID 19710929)
- [the compound binds to and results in increased activity of PPARA protein] which results in decreased expression of GOLT1A mRNA (PMID 19710929)
- [the compound binds to and results in increased activity of PPARA protein] which results in decreased expression of GOLT1B mRNA (PMID 19710929)
- [the compound binds to and results in increased activity of PPARA protein] which results in decreased expression of GOSR1 mRNA (PMID 19710929)
- [the compound binds to and results in increased activity of PPARA protein] which results in decreased expression of GOSR2 mRNA (PMID 19710929)
- [the compound binds to and results in increased activity of PPARA protein] which results in increased expression of GP2 mRNA (PMID 19710929)
- PPARA protein affects the reaction [the compound results in increased expression of GPAM mRNA] (PMID 15777286)
- [the compound binds to and results in increased activity of PPARA protein] which results in decreased expression of GPATCH3 mRNA (PMID 19710929)
- [the compound binds to and results in increased activity of PPARA protein] which results in decreased expression of GPC4 mRNA (PMID 19710929)
- [the compound binds to and results in increased activity of PPARA protein] which results in increased expression of GPD1 mRNA (PMID 19710929)
- [the compound co-treated with PPARA] results in decreased expression of GPLD1 mRNA (PMID 20813756)
- PPARA protein promotes the reaction [the compound results in decreased expression of GPLD1 mRNA] (PMID 20059764)
- [the compound binds to and results in increased activity of PPARA protein] which results in increased expression of GPN2 mRNA (PMID 19710929)
- [the compound co-treated with PPARA] results in decreased expression of GPR150 mRNA (PMID 20813756)
- [the compound binds to and results in increased activity of PPARA protein] which results in decreased expression of GPR160 mRNA (PMID 19710929)
- [the compound binds to and results in increased activity of PPARA protein] which results in increased expression of GPR171 mRNA (PMID 19710929)
- [the compound binds to and results in increased activity of PPARA protein] which results in decreased expression of GPR182 mRNA (PMID 19710929)
- [the compound co-treated with PPARA] results in increased expression of GPR26 mRNA (PMID 20813756)
- [the compound binds to and results in increased activity of PPARA protein] which results in decreased expression of GPR3 mRNA (PMID 19710929)
- [the compound binds to and results in increased activity of PPARA protein] which results in decreased expression of GPR35 mRNA (PMID 19710929)
- NCF1 protein promotes the reaction [the compound results in decreased expression of GPR4 mRNA] (PMID 17950772)
- [the compound binds to and results in increased activity of PPARA protein] which results in decreased expression of GPR68 mRNA (PMID 19710929)
- [the compound binds to and results in increased activity of PPARA protein] which results in decreased expression of GPRASP1 mRNA (PMID 19710929)
- [the compound binds to and results in increased activity of PPARA protein] which results in decreased expression of GPRC5B mRNA (PMID 19710929)
- [the compound binds to and results in increased activity of PPARA protein] which results in increased expression of GPSM3 mRNA (PMID 19710929)
- the compound inhibits the reaction [1-Naphthylisothiocyanate results in increased activity of GPT protein] (PMID 27853831)
- PPARA protein affects the reaction [the compound inhibits the reaction [1-Naphthylisothiocyanate results in increased activity of GPT protein]] (PMID 27853831)
- PPARA protein promotes the reaction [the compound results in increased expression of GPX4 mRNA] (PMID 17950772)
- PPARA protein promotes the reaction [the compound results in increased expression of GPX7 mRNA] (PMID 17950772)
- [the compound binds to and results in increased activity of PPARA protein] which results in decreased expression of GRAMD1C mRNA (PMID 19710929)
- [the compound binds to and results in increased activity of PPARA protein] which results in increased expression of GRAMD2B mRNA (PMID 19710929)
- [the compound binds to and results in increased activity of PPARA protein] which results in increased expression of GREM2 mRNA (PMID 19710929)
- PPARA protein promotes the reaction [the compound results in decreased expression of GREM2 mRNA] (PMID 20059764)
- [the compound binds to and results in increased activity of PPARA protein] which results in increased expression of GRHPR mRNA (PMID 19710929)
- PPARA protein affects the reaction [the compound results in increased expression of GRPEL1 mRNA] (PMID 21318169)
- [the compound binds to and results in increased activity of PPARA protein] which results in increased expression of GRPEL2 mRNA (PMID 19710929)
- PPARA protein affects the reaction [the compound results in increased expression of GRPEL2 mRNA] (PMID 21318169)
- [the compound binds to and results in increased activity of PPARA protein] which results in increased expression of GRWD1 mRNA (PMID 19710929)
- [the compound binds to and results in increased activity of PPARA protein] which results in decreased expression of GSAP mRNA (PMID 19710929)
- [the compound binds to and results in increased activity of PPARA protein] which results in decreased expression of GSDMD mRNA (PMID 19710929)
- [the compound binds to and results in increased activity of PPARA protein] which results in decreased expression of GSN mRNA (PMID 19710929)
- PPARA protein promotes the reaction [the compound results in decreased expression of GSTA2 mRNA] (PMID 20059764)
- PPARA protein promotes the reaction [the compound results in decreased expression of GSTA4 mRNA] (PMID 18467677, 20059764)
- PPARA protein promotes the reaction [the compound results in decreased expression of GSTM1 mRNA] (PMID 18467677)
- PPARA protein promotes the reaction [the compound results in decreased expression of GSTM2 mRNA] (PMID 20059764)
- [the compound binds to and results in increased activity of PPARA protein] which results in increased expression of GSTM4 mRNA (PMID 18489776, 19710929)
- PPARA protein promotes the reaction [the compound results in decreased expression of GSTM4 mRNA] (PMID 19850644)
- PPARA protein promotes the reaction [the compound results in increased expression of GSTM4 mRNA] (PMID 18467677)
- [the compound co-treated with PPARA] results in decreased expression of GSTM5 mRNA (PMID 20813756)
- PPARA protein promotes the reaction [the compound results in decreased expression of GSTP1 mRNA] (PMID 18467677)
- [the compound binds to and results in increased activity of PPARA protein] which results in decreased expression of GSTT1 mRNA (PMID 19710929)
- PPARA protein promotes the reaction [the compound results in increased expression of GSTT3 mRNA] (PMID 18467677)
- [the compound binds to and results in increased activity of PPARA protein] which results in decreased expression of GSTZ1 mRNA (PMID 19710929)
- [the compound binds to and results in increased activity of PPARA protein] which results in decreased expression of GSX1 mRNA (PMID 19710929)
- [the compound binds to and results in increased activity of PPARA protein] which results in decreased expression of GTF2A2 mRNA (PMID 19710929)
- PPARA protein promotes the reaction [the compound results in decreased expression of GTPBP1 mRNA] (PMID 20059764)
- NCF1 protein promotes the reaction [the compound results in decreased expression of GUCA1A mRNA] (PMID 17950772)
- PPARA protein promotes the reaction [the compound results in decreased expression of GUCA1A mRNA] (PMID 17950772)
- [the compound binds to and results in increased activity of PPARA protein] which results in increased expression of GUCA1B mRNA (PMID 19710929)
- [the compound co-treated with PPARA] results in decreased expression of GULO mRNA (PMID 20813756)
- [the compound co-treated with PPARA] results in decreased expression of GULP1 mRNA (PMID 20813756)
- NCF1 protein promotes the reaction [the compound results in decreased expression of GZMG mRNA] (PMID 17950772)
- PPARA protein promotes the reaction [the compound results in decreased expression of GZMG mRNA] (PMID 17950772)
- PPARA protein promotes the reaction [the compound results in increased expression of H1F2 mRNA] (PMID 20059764)
- PPARA protein promotes the reaction [the compound results in decreased expression of H2-AA mRNA] (PMID 20059764)
- [the compound binds to and results in increased activity of PPARA protein] which results in decreased expression of H2-DMB1 mRNA (PMID 19710929)
- [the compound co-treated with PPARA] results in decreased expression of H2-Q1 mRNA (PMID 20813756)
- [the compound binds to and results in increased activity of PPARA protein] which results in decreased expression of H4C8 mRNA (PMID 19710929)
- [the compound binds to and results in increased activity of PPARA protein] which results in decreased expression of HACD2 mRNA (PMID 19710929)
- [the compound binds to and results in increased activity of PPARA protein] which results in increased expression of HACD3 mRNA (PMID 19710929)
- [the compound binds to and results in increased activity of PPARA protein] which results in increased expression of HADH mRNA (PMID 19710929)
- PPARA protein affects the reaction [the compound results in increased expression of HADH mRNA] (PMID 15777286)
- [the compound co-treated with PPARA] results in increased expression of HADHA mRNA (PMID 20813756)
- PPARA protein promotes the reaction [the compound results in increased expression of HADHA mRNA] (PMID 18467677)
- PPARA protein promotes the reaction [the compound results in increased expression of HADHB mRNA] (PMID 17950772, 18467677)
- [the compound binds to and results in increased activity of PPARA protein] which results in decreased expression of HAL mRNA (PMID 19710929)
- PPARA protein promotes the reaction [the compound results in decreased expression of HAL mRNA] (PMID 20059764)
- [the compound binds to and results in increased activity of PPARA protein] which results in decreased expression of HAO1 mRNA (PMID 19710929)
- PPARA protein promotes the reaction [the compound results in increased expression of HAT1 mRNA] (PMID 17950772)
- [the compound binds to and results in increased activity of PPARA protein] which results in increased expression of HAUS4 mRNA (PMID 19710929)
- [the compound co-treated with PPARA] results in decreased expression of HBA-A1 mRNA (PMID 20813756)
- [the compound co-treated with PPARA] results in decreased expression of HBB-B1 mRNA (PMID 20813756)
- [the compound binds to and results in increased activity of PPARA protein] which results in decreased expression of HBEGF mRNA (PMID 19710929)
- NCF1 protein promotes the reaction [the compound results in decreased expression of HC mRNA] (PMID 17950772)
- [the compound binds to and results in increased activity of PPARA protein] which results in decreased expression of HC mRNA (PMID 19710929)
- [the compound co-treated with PPARA] results in decreased expression of HC mRNA (PMID 20813756)
- PPARA protein promotes the reaction [the compound results in decreased expression of HC mRNA] (PMID 17950772, 20059764)
- [the compound binds to and results in increased activity of PPARA protein] which results in increased expression of HCCS mRNA (PMID 19710929)
- [the compound co-treated with PPARA] results in decreased expression of HCRT mRNA (PMID 20813756)
- [the compound co-treated with PPARA] results in decreased expression of HDAC11 mRNA (PMID 20813756)
- [the compound binds to and results in increased activity of PPARA protein] which results in decreased expression of HDHD3 mRNA (PMID 19710929)
- PPARA protein affects the reaction [the compound results in decreased expression of HECTD3 mRNA] (PMID 21318169)
- [the compound co-treated with PPARA] results in increased expression of HELLS mRNA (PMID 20813756)
- [the compound binds to and results in increased activity of PPARA protein] which results in increased expression of HERC1 mRNA (PMID 19710929)
- PPARA protein affects the reaction [the compound results in increased expression of HERC1 mRNA] (PMID 21318169)
- PPARA protein affects the reaction [the compound results in decreased expression of HERC4 mRNA] (PMID 21318169)
- [the compound binds to and results in increased activity of PPARA protein] which results in decreased expression of HERPUD1 mRNA (PMID 19710929)
- [the compound binds to and results in increased activity of PPARA protein] which results in increased expression of HES1 mRNA (PMID 19710929)
- [the compound binds to and results in increased activity of PPARA protein] which results in decreased expression of HES6 mRNA (PMID 19710929)
- [the compound co-treated with PPARA] results in decreased expression of HES6 mRNA (PMID 20813756)
- [the compound co-treated with PPARA] results in decreased expression of HGFAC mRNA (PMID 20813756)
- [the compound binds to and results in increased activity of PPARA protein] which results in decreased expression of HIC1 mRNA (PMID 19710929)
- [the compound binds to and results in increased activity of PPARA protein] which results in increased expression of HIF1A mRNA (PMID 19710929)
- [the compound co-treated with PPARA] results in increased expression of HILPDA mRNA (PMID 20813756)
- PPARA protein affects the reaction [the compound results in increased expression of HILPDA mRNA] (PMID 21318169)
- [the compound binds to and results in increased activity of PPARA protein] which results in decreased expression of HINT3 mRNA (PMID 19710929)
- [the compound binds to and results in increased activity of PPARA protein] which results in decreased expression of HIVEP2 mRNA (PMID 19710929)
- [the compound binds to and results in increased activity of PPARA protein] which results in increased expression of HJV mRNA (PMID 19710929)
- [the compound binds to and results in increased activity of PPARA protein] which results in increased expression of HK1 mRNA (PMID 19710929)
- [the compound binds to and results in increased activity of PPARA protein] which results in increased expression of HLCS mRNA (PMID 19710929)
- [the compound binds to and results in increased activity of PPARA protein] which results in increased expression of HMG20A mRNA (PMID 19710929)
- PPARA protein affects the reaction [the compound results in increased expression of HMGCL mRNA] (PMID 15777286)
- [the compound binds to and results in increased activity of PPARA protein] which results in decreased expression of HMGCR mRNA (PMID 19710929)
- PPARA protein promotes the reaction [the compound results in increased expression of HMGCS1 mRNA] (PMID 18467677)
- [the compound binds to and results in increased activity of PPARA protein] which results in increased expression of HMGCS2 mRNA (PMID 19710929)
- PPARA protein affects the reaction [the compound results in increased expression of HMGCS2 mRNA] (PMID 15777286)
- PPARA protein promotes the reaction [the compound results in increased expression of HMGN1 mRNA] (PMID 17950772)
- [the compound binds to and results in increased activity of PPARA protein] which results in decreased expression of HMGN3 mRNA (PMID 19710929)
- [the compound binds to and results in increased activity of PPARA protein] which results in decreased expression of HMGN5 mRNA (PMID 19710929)
- [the compound binds to and results in increased activity of PPARA protein] which results in decreased expression of HMGXB4 mRNA (PMID 19710929)
- the compound promotes the reaction [PPARA protein binds to HMOX1 promoter] (PMID 20709802)
- HNF4A gene mutant form inhibits the reaction [the compound results in increased expression of KRT23 mRNA] (PMID 38810120)
- HNF4A gene mutant form results in decreased susceptibility to the compound (PMID 38810120)
- PPARA protein affects the reaction [the compound results in decreased expression of HNF4A protein] (PMID 16807375)
- [the compound binds to and results in increased activity of PPARA protein] which results in decreased expression of HNMT mRNA (PMID 19710929)
- [the compound binds to and results in increased activity of PPARA protein] which results in decreased expression of HOGA1 mRNA (PMID 19710929)
- [the compound co-treated with PPARA] results in decreased expression of HOMER2 mRNA (PMID 20813756)
- [the compound binds to and results in increased activity of PPARA protein] which results in decreased expression of HOMER3 mRNA (PMID 19710929)
- [the compound binds to and results in increased activity of PPARA protein] which results in decreased expression of HOXA1 mRNA (PMID 19710929)
- [the compound binds to and results in increased activity of PPARA protein] which results in decreased expression of HOXA5 mRNA (PMID 19710929)
- [the compound binds to and results in increased activity of PPARA protein] which results in decreased expression of HOXB13 mRNA (PMID 19710929)
- PPARA protein affects the reaction [the compound results in increased expression of HOXB7 mRNA] (PMID 32534105)
- PPARA protein affects the reaction [the compound results in increased expression of HOXC5 mRNA] (PMID 32534105)

Compound: pirinixic acid (MeSH C006253)
